Organism: Parasynechococcus marenigrum (strain WH8102)

Sub-pathway: L-valine from pyruvate
Step 1 of 4: Acetolactate synthase large subunit, gene ilvB (SYNW1746), UniProt Q7U5G1, EC 2.2.1.6
  2 pyruvate + H(+) = (2S)-2-acetolactate + CO2 [RHEA:25249]
  Cofactors: Mg(2+), thiamine diphosphate
Step 2 of 4: Ketol-acid reductoisomerase (NADP(+)), gene ilvC (SYNW1650), UniProt Q7U5Q1, EC 1.1.1.86
  (2R)-2,3-dihydroxy-3-methylbutanoate + NADP(+) = (2S)-2-acetolactate + NADPH + H(+) [RHEA:22068]
  (2R,3R)-2,3-dihydroxy-3-methylpentanoate + NADP(+) = (S)-2-ethyl-2-hydroxy-3-oxobutanoate + NADPH + H(+) [RHEA:13493]
  Cofactors: Mg(2+)
  Evidence for the pathway: by sequence model
Step 3 of 4: Dihydroxy-acid dehydratase, gene ilvD (SYNW1123), UniProt Q7U763, EC 4.2.1.9
  (2R)-2,3-dihydroxy-3-methylbutanoate => 3-methyl-2-oxobutanoate + H2O [RHEA:24809]
  (2R,3R)-2,3-dihydroxy-3-methylpentanoate => (S)-3-methyl-2-oxopentanoate + H2O [RHEA:27694]
  Cofactors: [2Fe-2S] cluster, Mg(2+)
  Function: Functions in the biosynthesis of branched-chain amino acids. Catalyzes the dehydration of (2R,3R)-2,3-dihydroxy-3-methylpentanoate (2,3-dihydroxy-3-methylvalerate) into 2-oxo-3-methylpentanoate (2-oxo-3-methylvalerate) and of (2R)-2,3-dihydroxy-3-methylbutanoate (2,3-dihydroxyisovalerate) into 2-oxo-3-methylbutanoate (2-oxoisovalerate), the penultimate precursor to L-isoleucine and L-valine, respectively.
  Evidence for the pathway: by sequence model

Pathway: L-valine biosynthesis (amino-acid biosynthesis) in Parasynechococcus marenigrum (strain WH8102).
